OR8K3 (olfactory receptor, family 8, subfamily K, member 3)
Signalling relations curated in SPIKE. Organism: Homo sapiens.

- Member of: Olfactory receptors-F8 (family)